Gene set: MALITSKY_MYB28_DN
Species: Arabidopsis thaliana
Database: PlantGSEA
Description: Down-regulated genes in MYB28-like cleadbb (Table S4 PubmedID:18829985)

In this study, transcriptomics and metabolomics Data were integrated in order to examine the regulation of glucosinolate (GS) biosynthesis in Arabidopsis (Arabidopsis thaliana) and its interface with pathways of primary metabolism. Our genetic material for analyses were transgenic plants overexpressing members of two clades of genes (ALTERED TRYPTOPHAN REGULatION1 [atR1]-like and MYB28-like) that regulate the aliphatic and indole GS biosynthetic pathways (AGs and IGs, respectively). We show that activity of these regulators is not restricted to the metabolic space surrounding GS biosynthesis but is tightly linked to more distal metabolic networks of primary metabolism. This suggests that with similarity to the regulators we have investigated here, other factors controlling pathways of secondary metabolism might also control core pathways of central metabolism. The relatively broad view of transcripts and metabolites altered in transgenic plants overexpressing the different factors underlined novel links of GS metabolism to additional metabolic pathways, including those of jasmonic acid, folate, benzoic acid, and various phenylpropanoids. It also revealed transcriptional and metabolic hubs in the "distal" network of metabolic pathways supplying precursors to GS biosynthesis and that overexpression of the atR1-like clade genes has a much broader effect on the metabolism of indolic compounds than described previously. While the reciprocal, negative cross talk between the methionine and tryptophan pathways that generate GSs in Arabidopsis has been suggested previously, we now show that it is not restricted to AGs and IGs but includes additional metabolites, such as the phytoalexin camalexin. Combining the profiling Data of transgenic lines with gene expression correlation analysis allowed us to propose a model of how the balance in the metabolic network is maintained by the GS biosynthesis regulators. It appears that atR1/MYB34 is an important mediator between the gene activities of the two clades. While it is very similar to the atR1-like clade members in terms of downstream gene targets, its expression is highly correlated with that of the MYB28-like clade members. Finally, we used the unique transgenic plants obtained here to show that AGs are likely more potent deterrents of the whitefly Bemisia tabaci compared with IGs. The influence on insect behavior raises an important question for future investigation of the functional aspect of our initial finding, which pointed to enriched expression of the MYB28-like clade genes in the abaxial domain of the Arabidopsis leaf
Authors: Liming Lai and Xijin Ge
Collection: Literature

Genes (20):
- ADT4 (arogenate dehydratase 4)
- ADT5 (arogenate dehydratase 5)
- AOP1 (2-oxoglutarate (2OG) and Fe(II)-dependent oxygenase superfamily protein)
- ASN2 (asparagine synthetase 2)
- AT1G03400 (2-oxoglutarate (2OG) and Fe(II)-dependent oxygenase superfamily protein)
- AT5G43450 (2-oxoglutarate (2OG) and Fe(II)-dependent oxygenase superfamily protein)
- CYP71A13 (cytochrome P450 family 71 polypeptide)
- CYP79B2 (cytochrome P450, family 79, subfamily B, polypeptide 2)
- CYP79B3 (cytochrome P450, family 79, subfamily B, polypeptide 3)
- CYP83B1 (cytochrome P450, family 83, subfamily B, polypeptide 1)
- MOT1 (molybdate transporter 1)
- MOT2 (sulfate transmembrane transporter)
- MYB122 (myb domain protein 122)
- MYB28 (myb domain protein 28)
- MYB51 (myb domain protein 51)
- SAM1 (S-adenosylmethionine synthetase 1)
- SERAT2;1 (serine acetyltransferase 2;1)
- SULTR3;1 (sulfate transporter 3;1)
- TAT3 (tyrosine aminotransferase 3)
- YUC1 (Flavin-binding monooxygenase family protein)
